2-Hydroxy-3-carboxy-6-oxo-7-methylocta-2,4-dienoate
KEGG compound C06581

[Properties]
* Formula: C10H12O6
* Exact mass: 228.0634
* Mol weight: 228.20

[Reactions]
* 2,3-Dihydroxy-p-cumate + Oxygen <=> 2-Hydroxy-3-carboxy-6-oxo-7-methylocta-2,4-dienoate (R05248, EC 1.13.11.-)
* 2-Hydroxy-3-carboxy-6-oxo-7-methylocta-2,4-dienoate <=> 2-Hydroxy-6-oxo-7-methylocta-2,4-dienoate + CO2 (R05377, EC 4.1.1.-)

[Pathways]
* Xylene degradation (map00622)
* Metabolic pathways (map01100)
* Microbial metabolism in diverse environments (map01120)
* Degradation of aromatic compounds (map01220)

[Modules]
* Cumate degradation, p-cumate => 2-oxopent-4-enoate + 2-methylpropanoate (M00539)

[Cross-references]
* PubChem: 8810
* ChEBI: 177691 79383
* NIKKAJI: J2.762.445F
